Reaction: Methylated-methyl-acceptors (MNXM730257) + 5alpha-cholesta-7,24-dien-3beta-ol (MNXM730468) = 4alpha-methyl-5alpha-cholesta-7,24-dien-3beta-ol (MNXM8154) + a demethylated methyl acceptor (MNXM96057)
Not balanced or not checked.

The same reaction in each source database:
- ModelSEED: 24-dehydrolophenol + Demethylated-methyl-acceptors = 5alpha-Cholesta-7,24-dien-3beta-ol + Methylated-methyl-acceptors

Names: RXN-11886.c
EC numbers: 2.1.1.-
Source identifiers: ModelSEED rxn22212
MetaNetX MNXR176194
